Category: Flavin containing monooxygenases
Organism: Homo sapiens
Source: HGNC, mainclass

Members (6):
FMO1, FMO2, FMO3, FMO4, FMO5, FMO6P